Enzyme: acetate kinase
EC 2.7.2.1
Class: Transferases > Transferring phosphorus-containing groups > Phosphotransferases with a carboxy group as acceptor
Systematic name: ATP:acetate phosphotransferase
Also called: acetokinase; AckA; AK; acetic kinase; acetate kinase (phosphorylating)

Reaction:
  ATP + acetate = ADP + acetyl phosphate

Reactions in KEGG:
  ATP + Propanoate <=> ADP + Propanoyl phosphate (R01353)
  ATP + Acetate <=> ADP + Acetyl phosphate (R00315)

Substrates:
  ATP; acetate

Products:
  ADP; acetyl phosphate

Pathways:
  Taurine and hypotaurine metabolism (map00430)
  Pyruvate metabolism (map00620)
  Propanoate metabolism (map00640)
  Methane metabolism (map00680)
  Carbon fixation pathways in prokaryotes (map00720)
  Metabolic pathways (map01100)
  Microbial metabolism in diverse environments (map01120)

Comment:
  Requires Mg2+ for activity. While purified enzyme from Escherichia coli is specific for acetate [4], others have found that the enzyme can also use propanoate as a substrate, but more slowly [7]. Acetate can be converted into the key metabolic intermediate acetyl-CoA by coupling acetate kinase with EC 2.3.1.8, phosphate acetyltransferase. Both this enzyme and EC 2.7.2.15, propionate kinase, play important roles in the production of propanoate [9].

Orthologs:
  acetate kinase (ackA, K00925): E. coli ackA

History:
  EC 2.7.2.1 created 1961, modified 2005

References:
  Romain Y et al. Partial purification and characterization of two isoenzymes involved in the sulfurylation of catecholamines. Biochem Biophys Res Commun 106:999-1005 (1982) PMID:6956338
  ROMANO AH and NICKERSON WJ. Cystine reductase of pea seeds and yeasts. J Biol Chem 208:409-16 (1954) PMID:13174550
  STERN JR and OCHOA S. Enzymatic synthesis of citric acid. I. Synthesis with soluble enzymes. J Biol Chem 191:161-72 (1951) PMID:14850456
  Fox DK and Roseman S. Isolation and characterization of homogeneous acetate kinase from Salmonella typhimurium and Escherichia coli. J Biol Chem 261:13487-97 (1986) PMID:3020034
  Knorr R et al. Cloning, expression, and characterization of acetate kinase from Lactobacillus sanfranciscensis. Microbiol Res 156:267-77 (2001) PMID:11716215
  Buss KA et al. Urkinase: structure of acetate kinase, a member of the ASKHA superfamily of phosphotransferases. J Bacteriol 183:680-6 (2001) PMID:11133963
  Ingram-Smith C et al. Characterization of the acetate binding pocket in the Methanosarcina thermophila acetate kinase. J Bacteriol 187:2386-94 (2005) PMID:15774882
  Gorrell A et al. Structural and kinetic analyses of arginine residues in the active site of the acetate kinase from Methanosarcina thermophila. J Biol Chem 280:10731-42 (2005) PMID:15647264
  Hesslinger C et al. Novel keto acid formate-lyase and propionate kinase enzymes are components of an anaerobic pathway in Escherichia coli that degrades L-threonine to propionate. Mol Microbiol 27:477-92 (1998) PMID:9484901
